9-methyl-3-hydroxy-decanoyl-ACP (cpd11530) in ModelSEED biochemistry

formula C22H41N2O9PRS, charge -1, mass 541.0

Formed in:
- NADPH + H+ + 9-methyl-3-oxo-decanoyl-ACP <=> NADP + 9-methyl-3-hydroxy-decanoyl-ACP (rxn05393, EC 1.1.1.0)
Consumed in:
- 9-methyl-3-hydroxy-decanoyl-ACP <=> H2O + 9-methyl-trans-dec-2-enoyl-ACP (rxn05394, EC 4.2.1.0)